EC 2.4.1.237: flavonol 7-O-beta-glucosyltransferase

Other names: UDP-glucose:flavonol 7-O-glucosyltransferase
Class: Transferases (EC 2.-.-.-) > Glycosyltransferases (EC 2.4.-.-) > Hexosyltransferases (EC 2.4.1.-)
Reaction catalysed:
- a 7-O-hydroxy-flavonol + UDP-alpha-D-glucose = a flavonol 7-O-beta-D-glucoside + UDP + H(+)
Rhea reactions: a 7-O-hydroxy-flavonol + UDP-alpha-D-glucose = a flavonol 7-O-beta-D-glucoside + UDP + H(+) (RHEA:23164)
Comments:
- Acts on the flavonols gossypetin (8-hydroxyquercetin) and to a lesser extent on quercetin, kaempferol and myricetin.
Pathways recorded on its proteins:
- Secondary metabolite biosynthesis; flavonoid biosynthesis (1)

Swiss-Prot proteins (6 in 1 organisms):
- Arabidopsis thaliana (Mouse-ear cress): UGT71C1 (O82381), UGT71C4 (Q9LML6), UGT73B2 (Q94C57), UGT74F1 (O22820), UGT76E12 (Q94AB5), UGT89B1 (Q9C9B0)
